2-chloro-N-(4-chlorobiphenyl-2-yl)nicotinamide
Mus musculus, Comparative Toxicogenomics Database, MeSH C550088

Interactions in context:
- [Dietary Fats co-treated with 2-chloro-N-(4-chlorobiphenyl-2-yl)nicotinamide co-treated with Captan co-treated with Chlorpyrifos co-treated with thiacloprid co-treated with Thiophanate co-treated with Ziram] results in increased expression of ABCC2 mRNA (PMID 32745781)
- [Dietary Fats co-treated with 2-chloro-N-(4-chlorobiphenyl-2-yl)nicotinamide co-treated with Captan co-treated with Chlorpyrifos co-treated with thiacloprid co-treated with Thiophanate co-treated with Ziram] results in increased expression of ABCC3 mRNA (PMID 32745781)
- [Ziram co-treated with Thiophanate co-treated with Captan co-treated with Chlorpyrifos co-treated with 2-chloro-N-(4-chlorobiphenyl-2-yl)nicotinamide co-treated with thiacloprid] results in increased expression of ACOX1 mRNA (PMID 32736067)
- [Ziram co-treated with Thiophanate co-treated with Captan co-treated with Chlorpyrifos co-treated with 2-chloro-N-(4-chlorobiphenyl-2-yl)nicotinamide co-treated with thiacloprid] results in increased expression of CD36 mRNA (PMID 32736067)
- [Ziram co-treated with Thiophanate co-treated with Captan co-treated with Chlorpyrifos co-treated with 2-chloro-N-(4-chlorobiphenyl-2-yl)nicotinamide co-treated with thiacloprid] results in increased expression of CPT1A mRNA (PMID 32736067)
- [Dietary Fats co-treated with 2-chloro-N-(4-chlorobiphenyl-2-yl)nicotinamide co-treated with Captan co-treated with Chlorpyrifos co-treated with thiacloprid co-treated with Thiophanate co-treated with Ziram] results in increased expression of CYP2B10 mRNA (PMID 32745781)
- [Ziram co-treated with Thiophanate co-treated with Captan co-treated with Chlorpyrifos co-treated with 2-chloro-N-(4-chlorobiphenyl-2-yl)nicotinamide co-treated with thiacloprid] results in increased expression of CYP2B10 mRNA (PMID 32736067)
- [Dietary Fats co-treated with 2-chloro-N-(4-chlorobiphenyl-2-yl)nicotinamide co-treated with Captan co-treated with Chlorpyrifos co-treated with thiacloprid co-treated with Thiophanate co-treated with Ziram] results in increased expression of CYP2B9 mRNA (PMID 32745781)
- [Dietary Fats co-treated with 2-chloro-N-(4-chlorobiphenyl-2-yl)nicotinamide co-treated with Captan co-treated with Chlorpyrifos co-treated with thiacloprid co-treated with Thiophanate co-treated with Ziram] results in increased expression of CYP2C29 mRNA (PMID 32745781)
- [Ziram co-treated with Thiophanate co-treated with Captan co-treated with Chlorpyrifos co-treated with 2-chloro-N-(4-chlorobiphenyl-2-yl)nicotinamide co-treated with thiacloprid] results in increased expression of CYP2C55 mRNA (PMID 32736067)
- [Ziram co-treated with Thiophanate co-treated with Captan co-treated with Chlorpyrifos co-treated with 2-chloro-N-(4-chlorobiphenyl-2-yl)nicotinamide co-treated with thiacloprid] results in increased expression of CYP3A11 mRNA (PMID 32736067)
- [Ziram co-treated with Thiophanate co-treated with Captan co-treated with Chlorpyrifos co-treated with 2-chloro-N-(4-chlorobiphenyl-2-yl)nicotinamide co-treated with thiacloprid] results in increased expression of CYP4A10 mRNA (PMID 32736067)
- [Dietary Fats co-treated with 2-chloro-N-(4-chlorobiphenyl-2-yl)nicotinamide co-treated with Captan co-treated with Chlorpyrifos co-treated with thiacloprid co-treated with Thiophanate co-treated with Ziram] results in increased expression of CYP4A14 mRNA (PMID 32745781)
- [Ziram co-treated with Thiophanate co-treated with Captan co-treated with Chlorpyrifos co-treated with 2-chloro-N-(4-chlorobiphenyl-2-yl)nicotinamide co-treated with thiacloprid] results in increased expression of CYP4A14 mRNA (PMID 32736067)
- [Dietary Fats co-treated with 2-chloro-N-(4-chlorobiphenyl-2-yl)nicotinamide co-treated with Captan co-treated with Chlorpyrifos co-treated with thiacloprid co-treated with Thiophanate co-treated with Ziram] results in increased expression of DIO1 mRNA (PMID 32745781)
- [Ziram co-treated with Thiophanate co-treated with Captan co-treated with Chlorpyrifos co-treated with 2-chloro-N-(4-chlorobiphenyl-2-yl)nicotinamide co-treated with thiacloprid] results in increased expression of ECI1 mRNA (PMID 32736067)
- [Ziram co-treated with Thiophanate co-treated with Captan co-treated with Chlorpyrifos co-treated with 2-chloro-N-(4-chlorobiphenyl-2-yl)nicotinamide co-treated with thiacloprid] results in increased expression of GFAP protein (PMID 32736067)
- [Dietary Fats co-treated with 2-chloro-N-(4-chlorobiphenyl-2-yl)nicotinamide co-treated with Captan co-treated with Chlorpyrifos co-treated with thiacloprid co-treated with Thiophanate co-treated with Ziram] results in increased expression of HMGCS2 mRNA (PMID 32745781)
- [Dietary Fats co-treated with 2-chloro-N-(4-chlorobiphenyl-2-yl)nicotinamide co-treated with Captan co-treated with Chlorpyrifos co-treated with thiacloprid co-treated with Thiophanate co-treated with Ziram] results in increased expression of INS1 protein (PMID 32745781)
- NR1I3 protein affects the susceptibility to [2-chloro-N-(4-chlorobiphenyl-2-yl)nicotinamide co-treated with Captan co-treated with Chlorpyrifos co-treated with Thiophanate co-treated with thiacloprid co-treated with Ziram] (PMID 29950287)
- [Ziram co-treated with Thiophanate co-treated with Captan co-treated with Chlorpyrifos co-treated with 2-chloro-N-(4-chlorobiphenyl-2-yl)nicotinamide co-treated with thiacloprid] results in increased expression of PDGFRB protein (PMID 32736067)
- [2-chloro-N-(4-chlorobiphenyl-2-yl)nicotinamide binds to and results in decreased activity of PTGS2 protein] which results in decreased chemical synthesis of and results in decreased secretion of Prostaglandin D2 (PMID 26359731)
- [Dietary Fats co-treated with 2-chloro-N-(4-chlorobiphenyl-2-yl)nicotinamide co-treated with Captan co-treated with Chlorpyrifos co-treated with thiacloprid co-treated with Thiophanate co-treated with Ziram] results in increased expression of SERPINE1 mRNA (PMID 32745781)
- [Dietary Fats co-treated with 2-chloro-N-(4-chlorobiphenyl-2-yl)nicotinamide co-treated with Captan co-treated with Chlorpyrifos co-treated with thiacloprid co-treated with Thiophanate co-treated with Ziram] results in increased expression of SLC16A2 mRNA (PMID 32745781)
- [Dietary Fats co-treated with 2-chloro-N-(4-chlorobiphenyl-2-yl)nicotinamide co-treated with Captan co-treated with Chlorpyrifos co-treated with thiacloprid co-treated with Thiophanate co-treated with Ziram] results in increased expression of SULT1B1 mRNA (PMID 32745781)
- [2-chloro-N-(4-chlorobiphenyl-2-yl)nicotinamide co-treated with Captan co-treated with Chlorpyrifos co-treated with thiacloprid co-treated with Thiophanate co-treated with Ziram] results in increased expression of THRSP mRNA (PMID 32745781)
- [Dietary Fats co-treated with 2-chloro-N-(4-chlorobiphenyl-2-yl)nicotinamide co-treated with Captan co-treated with Chlorpyrifos co-treated with thiacloprid co-treated with Thiophanate co-treated with Ziram] results in decreased expression of THRSP mRNA (PMID 32745781)
- Dietary Fats inhibits the reaction [[2-chloro-N-(4-chlorobiphenyl-2-yl)nicotinamide co-treated with Captan co-treated with Chlorpyrifos co-treated with thiacloprid co-treated with Thiophanate co-treated with Ziram] results in increased expression of THRSP mRNA] (PMID 32745781)
- [Dietary Fats co-treated with 2-chloro-N-(4-chlorobiphenyl-2-yl)nicotinamide co-treated with Captan co-treated with Chlorpyrifos co-treated with thiacloprid co-treated with Thiophanate co-treated with Ziram] results in increased expression of UGT2B5 mRNA (PMID 32745781)

Effects on cell and tissue processes:
- [2-chloro-N-(4-chlorobiphenyl-2-yl)nicotinamide co-treated with Captan co-treated with Chlorpyrifos co-treated with thiacloprid co-treated with Thiophanate co-treated with Ziram] affects acetate metabolic process, in Feces (PMID 32745781)
- [[2-chloro-N-(4-chlorobiphenyl-2-yl)nicotinamide co-treated with Captan co-treated with Chlorpyrifos co-treated with thiacloprid co-treated with Thiophanate co-treated with Ziram] affects acetate metabolic process] which results in increased abundance of Acetates, in Feces (PMID 32745781)
- [Ziram co-treated with Thiophanate co-treated with Captan co-treated with Chlorpyrifos co-treated with 2-chloro-N-(4-chlorobiphenyl-2-yl)nicotinamide co-treated with thiacloprid] results in increased cell population proliferation, in Hippocampus, Astrocytes (PMID 32736067)
- [2-chloro-N-(4-chlorobiphenyl-2-yl)nicotinamide co-treated with Captan co-treated with Chlorpyrifos co-treated with thiacloprid co-treated with Thiophanate co-treated with Ziram] affects cholesterol metabolic process, in Plasma (PMID 32745781)
- [[2-chloro-N-(4-chlorobiphenyl-2-yl)nicotinamide co-treated with Captan co-treated with Chlorpyrifos co-treated with thiacloprid co-treated with Thiophanate co-treated with Ziram] affects cholesterol metabolic process] which results in increased abundance of Cholesterol, in Plasma (PMID 32745781)
- [Dietary Fats co-treated with 2-chloro-N-(4-chlorobiphenyl-2-yl)nicotinamide co-treated with Captan co-treated with Chlorpyrifos co-treated with thiacloprid co-treated with Thiophanate co-treated with Ziram] affects cholesterol metabolic process, in Plasma (PMID 32745781)
- [[Dietary Fats co-treated with 2-chloro-N-(4-chlorobiphenyl-2-yl)nicotinamide co-treated with Captan co-treated with Chlorpyrifos co-treated with thiacloprid co-treated with Thiophanate co-treated with Ziram] affects cholesterol metabolic process] which results in increased abundance of Cholesterol, in Plasma (PMID 32745781)
- [[Dietary Fats co-treated with 2-chloro-N-(4-chlorobiphenyl-2-yl)nicotinamide co-treated with Captan co-treated with Chlorpyrifos co-treated with thiacloprid co-treated with Thiophanate co-treated with Ziram] affects cholesterol metabolic process] which results in increased abundance of Cholesterol, LDL, in Plasma (PMID 32745781)
- [2-chloro-N-(4-chlorobiphenyl-2-yl)nicotinamide co-treated with Captan co-treated with Chlorpyrifos co-treated with thiacloprid co-treated with Thiophanate co-treated with Ziram] affects fatty acid metabolic process, in Feces (PMID 32745781)
- [[2-chloro-N-(4-chlorobiphenyl-2-yl)nicotinamide co-treated with Captan co-treated with Chlorpyrifos co-treated with thiacloprid co-treated with Thiophanate co-treated with Ziram] affects fatty acid metabolic process] which affects the abundance of Fatty Acids, in Feces (PMID 32745781)
- [2-chloro-N-(4-chlorobiphenyl-2-yl)nicotinamide co-treated with Captan co-treated with Chlorpyrifos co-treated with thiacloprid co-treated with Thiophanate co-treated with Ziram] affects glucose metabolic process, in Feces (PMID 32745781)
- [[2-chloro-N-(4-chlorobiphenyl-2-yl)nicotinamide co-treated with Captan co-treated with Chlorpyrifos co-treated with thiacloprid co-treated with Thiophanate co-treated with Ziram] affects glucose metabolic process] which results in increased abundance of Glucose, in Feces (PMID 32745781)
- [Ziram co-treated with Thiophanate co-treated with Captan co-treated with Chlorpyrifos co-treated with 2-chloro-N-(4-chlorobiphenyl-2-yl)nicotinamide co-treated with thiacloprid] results in decreased locomotion involved in locomotory behavior (PMID 32736067)
- 2-chloro-N-(4-chlorobiphenyl-2-yl)nicotinamide results in increased negative regulation of prostaglandin biosynthetic process, in Sertoli Cells, Cell Line (PMID 26359731)
- [Ziram co-treated with Thiophanate co-treated with Captan co-treated with Chlorpyrifos co-treated with 2-chloro-N-(4-chlorobiphenyl-2-yl)nicotinamide co-treated with thiacloprid] affects social behavior (PMID 32736067)
- [2-chloro-N-(4-chlorobiphenyl-2-yl)nicotinamide co-treated with Captan co-treated with Chlorpyrifos co-treated with thiacloprid co-treated with Thiophanate co-treated with Ziram] affects succinate metabolic process, in Feces (PMID 32745781)
- [[2-chloro-N-(4-chlorobiphenyl-2-yl)nicotinamide co-treated with Captan co-treated with Chlorpyrifos co-treated with thiacloprid co-treated with Thiophanate co-treated with Ziram] affects succinate metabolic process] which results in decreased abundance of Succinic Acid, in Feces (PMID 32745781)
- [2-chloro-N-(4-chlorobiphenyl-2-yl)nicotinamide co-treated with Captan co-treated with Chlorpyrifos co-treated with thiacloprid co-treated with Thiophanate co-treated with Ziram] affects urea metabolic process, in Urine (PMID 32745781)
- [[2-chloro-N-(4-chlorobiphenyl-2-yl)nicotinamide co-treated with Captan co-treated with Chlorpyrifos co-treated with thiacloprid co-treated with Thiophanate co-treated with Ziram] affects urea metabolic process] which affects the abundance of Urea, in Urine (PMID 32745781)
- [Dietary Fats co-treated with 2-chloro-N-(4-chlorobiphenyl-2-yl)nicotinamide co-treated with Captan co-treated with Chlorpyrifos co-treated with thiacloprid co-treated with Thiophanate co-treated with Ziram] results in increased white fat cell differentiation, in Epididymis (PMID 32745781)
- [Dietary Fats co-treated with 2-chloro-N-(4-chlorobiphenyl-2-yl)nicotinamide co-treated with Captan co-treated with Chlorpyrifos co-treated with thiacloprid co-treated with Thiophanate co-treated with Ziram] results in increased white fat cell differentiation, in Subcutaneous Fat (PMID 32745781)
